Organism: Homo sapiens
Source: LM22 leukocyte signature matrix

Signature genes expressed highest in this cell type (26):
- ICOS (inducible T cell costimulator)
- CXCL13 (C-X-C motif chemokine ligand 13)
- ST8SIA1 (ST8 alpha-N-acetyl-neuraminide alpha-2,8-sialyltransferase 1)
- ZAP70 (zeta chain of T cell receptor associated protein kinase 70)
- CXCR5 (C-X-C motif chemokine receptor 5)
- CD3D (CD3 delta subunit of T-cell receptor complex)
- SH2D1A (SH2 domain containing 1A)
- SIRPG (signal regulatory protein gamma)
- LCK (LCK proto-oncogene, Src family tyrosine kinase)
- PASK (PAS domain containing serine/threonine kinase)
- TRAC (T cell receptor alpha constant)
- CD2 (CD2 molecule)
- PDCD1 (programmed cell death 1)
- IL21 (interleukin 21)
- SLC7A10 (solute carrier family 7 member 10)
- TSHR (thyroid stimulating hormone receptor)
- CHI3L2 (chitinase 3 like 2)
- ICA1 (islet cell autoantigen 1)
- MAP4K1 (mitogen-activated protein kinase kinase kinase kinase 1)
- ZBTB10 (zinc finger and BTB domain containing 10)
- CA8 (carbonic anhydrase 8 (inactive))
- DGKA (diacylglycerol kinase alpha)
- FZD3 (frizzled class receptor 3)
- TRIB2 (tribbles pseudokinase 2)
- LAT (linker for activation of T cells)
- PTPRCAP (protein tyrosine phosphatase receptor type C associated protein)

Cell type: T cells follicular helper
